Type: chemical
Organism: Homo sapiens

Targets:
- [this chemical] down-regulates CETP by chemical inhibition. Other

Regulator: 2-methylpropanethioic acid S-[2-[[[1-(2-ethylbutyl)cyclohexyl]-oxomethyl]amino]phenyl] ester
Identifier: CHEBI:95001